Endolysosome-mediated therapeutic strategies against SARS-CoV-2: SARS-CoV-2 enters cells following interactions between viral spike proteins and cell surface ACE2 receptors
Role of Endolysosomes in Severe Acute Respiratory Syndrome Coronavirus-2 Infection and Coronavirus Disease 2019 Pathogenesis: Implications for Potential Treatments. Nabab Khan, et al. Front Pharmacol. 2020;11:595888. PMC7723437, F2

Endolysosome-mediated therapeutic strategies against SARS-CoV-2: SARS-CoV-2 enters cells following interactions between viral spike proteins and cell surface ACE2 receptors. Once endocytosed, spike proteins in endosomes are primed in late endosomes/lysosomes by cathepsin enzymes (B/L); this enhances virus entry. Post-fusion, virus is either released from or degraded in endolysosomes. SARS-CoV-2 once released from endolysosomes, enters the cytosol where it produces a replication complex to generate viral genomic and sub-genomic RNA. Following replication, viral structural proteins get inserted into the ER and move to the ERGIS (endoplasmic reticulum–Golgi intermediate compartment) secretory pathway for virus assembly. Following assembly, virions are transported to vesicles and released from cells by exocytosis. Thus, various stages are targetable for intervention. The first target might be fusion between spike proteins and host ACE2 receptors. A second target might be de-acidification of endolysosomes and blocking the priming of spike proteins by deactivating serine proteases. A third target might be clathrin-mediated endocytosis. Fourth, TPC and NPC1 inhibitors could effectively inhibit the virus infection by de-acidifying endolysosomes and blocking the trafficking of cholesterol. Endolysosome acidification may also be a therapeutic target because of its capacity to block the escape of viral RNA to the cytosol and enhance the degradation of the virus in lysosomes. Shown in the figure are multiple compounds and drugs capable of targeting each of these important steps in the virus cycle. SARS-CoV-2, severe acute respiratory syndrome coronavirus-2; TMPRSS2, transmembrane protease serine 2; ACE2, angiotensin-converting enzyme 2; EL, endolysosome; EE, early endosome; LE, late-endosome; TPC1/2, two-pore channel 1 and 2; NPC1, Niemann-Pick disease type C1; viral RNAs, viral ribonucleic acids; DMVs, double-membrane vesicles; APLS, autophagosome-like structures; ER, endoplasmic reticulum.

Text mining of the figure suggests these Mus musculus genes: Tmprss2, Ace2, It
